A compound

Properties:
- Formula: C18H18ClNO5
- Exact mass: 363.0874
- Mol weight: 363.79

Classification:
- Pesticides > Obsolete pesticides > Insecticides > Acaricides

This compound is Benzoximate.
KEGG compound C19021

Cross-references:
- CAS: 29104-30-1
- PubChem: 124489693
